SynGO synapse annotation of Actn4
GO-CAM causal activity model. Organism: Rattus norvegicus.
Rationale: Figure 8: α-Actinin-4 (ACTN4) regulates spine morphogenesis in cultured cortical neurons. Overexpressed Actn4 localized to dendritic spine heads and increased spine density and head size. A truncation mutant of Actn4 that lacked the crucial C-terminal domain increased spine/protrusion length and spine density but not spine width. "Collectively, these findings provide evidence for a role of Actn4 in the regulation of spine morphogenesis and suggest that this function involves interaction with CaMKII." authors discuss: "Our studies identify Actn4 as a novel group 1 mGluR interacting partner and a critical cell-autonomous effector of protrusion dynamics that is necessary for group 1 mGluR-dependent spine remodeling. We find that group 1 mGluR activation enhances protrusion dynamics by inducing elongation and turnover. These effects are abrogated by Actn4 silencing in the absence of perturbations in receptor expression at the neuronal surface or signaling capacity. In addition, we discover a role for Actn4 as a central player in processes underlying protrusion dynamics. ... Native actinins form homodimers that bind F-actin within the cortical actin meshwork and can be transiently tethered to plasma membrane microdomains via interaction with phosphoinositides (29). Therefore, Actn4 may facilitate the functional interaction of membrane mGluRs with cortical F-actin and signaling proteins that contribute to the modification of the actin cytoskeleton.". Experimental description: M&M: "Cortical and hippocampal neurons were prepared from newborn rat pups and plated onto poly-l-lysine-coated coverslips, glass bottom dishes (MatTek Corp.), culture plates."
Gene products: Actn4

Annotated activities:
1. structural constituent of postsynaptic actin cytoskeleton, enabled by Actn4 [PMID 25944910]
   occurs in: glutamatergic synapse (part of cerebral cortex) [PMID 25944910]